Organism: Pseudomonas aeruginosa PAO1
Source: RegPrecise 3
Regulator type: RNA regulatory element
Size: 1 genes in 1 operons
Method: comparative genomics reconstruction; positions are relative to the first gene's start codon

Regulated operons:
Operon rpsO
  Element: CGGTCATTCCTCCTT... at -65 (score 50.4)
  rpsO (PA4741): SSU ribosomal protein S15p (S13e)

Regulon: S15 regulon
Biological process: Ribosome biogenesis
Regulator family: RF00114
Regulog: S15 - Pseudomonadaceae
